MIR7-3HG (Homo sapiens): relations recorded in Comparative Toxicogenomics Database

MIR7-3HG is affected by 15-acetyldeoxynivalenol [PMID 23792671]; Arsenic [PMID 25304211]; Copper [PMID 20971185]; Lactic Acid [PMID 30851411]; Resveratrol [PMID 23557933]; atrazine [PMID 22378314]; benzo[a]pyrene [PMID 27901495]; benzo[e]pyrene [PMID 30157460]; bisphenol F [PMID 33476716]; butanal [PMID 26079696]; carbamazepine [PMID 25979313]; copper(II) sulfate [PMID 19549813]; fonofos [PMID 22847954]; methapyrilene [PMID 30157460]; methotrexate [PMID 24449571]; parathion [PMID 22847954]; perfluorohexanesulfonic acid [PMID 25812627]; perfluorooctanoic acid [PMID 25812627]; propanal [PMID 26079696]; rotenone [PMID 29955902]; terbufos [PMID 22847954]; thapsigargin [PMID 29453283]; tunicamycin [PMID 29453283]; valproic acid [PMID 28001369].